Eya2 (MGI:MGI:109341)
Organism: Mus musculus
Type: Gene Ontology causal activity model

Annotated activities:
- Eya2 acts causally upstream of or within striated muscle tissue development (results in development of limb) [genetic interaction: PMID 17098221]
- Eya2 acts causally upstream of or within extrinsic apoptotic signaling pathway in absence of ligand [direct assay: PMID 11700312]
- Eya2 acts causally upstream of or within protein dephosphorylation [direct assay: PMID 14628052]
- Eya2 acts causally upstream of or within mitochondrial outer membrane permeabilization [direct assay: PMID 11700312]
- Eya2 has protein tyrosine phosphatase activity [direct assay: PMID 14628052]
Other statements:
- Eya2 (located in cytoplasm) [direct assay: PMID 11700312]
- Eya2 (located in not nucleolus) [direct assay: PMID 11700312]
- Eya2 (located in nucleus) [direct assay: PMID 11700312]